chlorodifluoroacetaldehyde
Sus scrofa, Comparative Toxicogenomics Database, MeSH C072795

Chlorodifluoroacetaldehyde results in decreased activity of protein:
- CES3 (PMID 8292740)
